# protein ZNF365
KEGG ortholog K16737
Symbol: ZNF365, Su48

Functional classification
* KEGG Orthology (KO) > Brite Hierarchies > Protein families: genetic information processing > Chromosome and associated proteins
* Chromosome and associated proteins > Eukaryotic type > Centrosome formation proteins > Nde1-Su48 complex

Genes in model organisms
* Homo sapiens (human): ZNF365
* Mus musculus (house mouse): Zfp365
* Rattus norvegicus (rat): Zfp365
* Danio rerio (zebrafish): znf365

References
* Hirohashi Y et al. Centrosomal proteins Nde1 and Su48 form a complex regulated by phosphorylation. Oncogene 25:6048-55 (2006) doi:10.1038/sj.onc.1209637
